Chrm1
Organism: Mus musculus
Protein name: Muscarinic acetylcholine receptor M1

Receptors in cell-cell communication lists:
- Gnai2 (Guanine nucleotide-binding protein G(i) subunit alpha-2): listed by Baccin 2020, OmniPath ligrecextra; most lists have ligand and receptor the other way round; membrane ligand; curators' verdict: not expressed; PMID 8190105, 16189514